SK32, Shaggy-related protein kinase theta (Arabidopsis thaliana)

Lipid-related gene in the LIPID MAPS Proteome Database (LMP011280). Gene ID 828023. UniProt Q96287.

GO function: ATP binding (IEA); protein serine/threonine kinase activity (IEA)
Domains: Protein kinase domain; Protein kinase, ATP binding site; Protein kinase-like domain; Serine/threonine-protein kinase, active site; Serine/threonine/dual specificity protein kinase, catalytic domain